benzylthiol + O2 = benzothialdehyde + H2O2
Rhea reaction RHEA:53792

Left side:
- benzylthiol [benzyl thiol]: CHEBI:137674; formula C7H8S, charge 0; SMILES SCc1ccccc1
- O2 [dioxygen]: CHEBI:15379; formula O2, charge 0; SMILES O=O
Right side:
- benzothialdehyde [thiobenzaldehyde]: CHEBI:137675; formula C7H6S, charge 0; SMILES S=Cc1ccccc1
- H2O2 [hydrogen peroxide]: CHEBI:16240; formula H2O2, charge 0; SMILES OO
Reaction SMILES (left to right): SCC1=CC=CC=C1.O=O>>S=CC1=CC=CC=C1.[H]OO[H]
Status: approved, chemically balanced.

Enzymes curated in Swiss-Prot (1 proteins, 1 organisms):
- Methylovorus sp. (strain MP688): MPQ_0130, 5-(hydroxymethyl)furfural oxidase (E4QP00; experimental; PMID:25284255)

Literature: PMID:25284255
